COX6B2: pathway-derived functional interactions
Reactome functional interaction network. Organism: Homo sapiens.

COX6B2 inhibits (-) and is acted on by [activation, inhibition] HIGD1C.
COX6B2 is acted on by [activation] HIGD1A, HIGD2A, RAB5IF.
COX6B2 is functionally linked, without direction, to [catalysis, inhibition] CYCS.
COX6B2 is functionally linked, without direction, to [same complex, same reaction, shared input] COX4I1, COX4I2, COX5A, COX6A1, COX6A2, COX6C, COX7A1, COX7A2, COX7A2L, COX7B, COX7C, COX8A, COX8C, MT-CO1, MT-CO2, MT-CO3, NDUFA4.
COX6B2 is functionally linked, without direction, to [same complex, same reaction] COX5B.
COX6B2 is functionally linked, without direction, to [same reaction] COX6B1.
COX6B2 is functionally linked, without direction, to [shared input] CMC1, COA1, COA3, COX14, SMIM20, SURF1.